# Posaconazole Predicted Metabolism Pathway new (PW176119)

Organism: Homo sapiens
Category: Metabolic

## Description
Metabolites of Posaconazole are predicted with biotransformer.

## Proteins
Cytochrome P450 3A4 (CYP3A4, P08684)

## Compounds and other labels in the diagram
Liver; Posaconazole

## References
PMID 35536252